Relations of Homo sapiens MAST4 in HumanCyc, through Pathway Commons
Pathway Commons derived these pairs by rule from the database's reactions. Any PMIDs belong to those reactions, and may not test the pair.

MAST4 catalyses a step that follows the step catalysed by OGA [PMID 11788610].